crenactin
KEGG ortholog K18641

Functional classification
KEGG Orthology (KO) > Brite Hierarchies > Protein families: signaling and cellular processes > Cytoskeleton proteins
Cytoskeleton proteins > Prokaryotic cytoskeleton proteins > Actin homologs > Actins

References
Izore T et al. Crenactin from Pyrobaculum calidifontis is closely related to actin in structure and forms steep helical filaments. FEBS Lett 588:776-82 (2014) PMID:24486010
